Kinetic measurements of one enzymatic reaction
Pseudomonas fluorescens: 4-hydroxyacetophenone monooxygenase (EC 1.14.13.84).
  - forward direction; rate law Michaelis-Menten; recombinant; pH 7.5, 30 °C; kcat/Km(Methylphenyl sulfide) 3400 M^-1 s^-1, concentration(NADPH) 0.00025 M, concentration(Methylphenyl sulfide) 0 to 0.014 M, kcat 4.7 ± 0.6 s^-1, Km(Methylphenyl sulfide) 0.0014 ± 0.0004 M

Reaction: H+ + NADPH + O2 + Methylphenyl sulfide <-> H2O + NADP+ + Methyl phenyl sulfoxide (SABIO-RK)
MetaNetX Reaction: MNXR131160